Type: peptide

Targets:
- Kv2.1 [Kcnb1] (gating inhibitor; pIC50 7.9; rat; PMID 12065754)
- Kv2.2 [Kcnb2] (gating inhibitor; pIC50 7.7; rat; PMID 12065754)

Ligand: ScTx1